Curated chemical-gene interactions, Comparative Toxicogenomics Database (part 2 of 4)
Organism: Rattus norvegicus

- the compound inhibits the reaction [Hexachlorobenzene affects the expression of LDHA protein] (PMID 30064338)
- the compound inhibits the reaction [Dietary Fats results in decreased expression of LEP mRNA] (PMID 20404018)
- the compound inhibits the reaction [Dietary Fats results in decreased expression of LEP protein] (PMID 20404018)
- [the compound co-treated with LHB protein] results in increased chemical synthesis of Testosterone (PMID 16054318)
- the compound inhibits the reaction [acetamiprid results in increased expression of LHB protein] (PMID 28395332)
- the compound inhibits the reaction [Chlorodiphenyl (54% Chlorine) results in decreased expression of LHB protein] (PMID 16298753, 17280759)
- the compound inhibits the reaction [chromium hexavalent ion results in decreased expression of LHB protein] (PMID 20079796)
- the compound inhibits the reaction [cypermethrin results in decreased expression of LHB protein] (PMID 24759048)
- the compound inhibits the reaction [Petroleum results in decreased expression of LHB protein] (PMID 25046308)
- the compound inhibits the reaction [Potassium Dichromate results in decreased expression of LHB protein] (PMID 20079796)
- [Selenium deficiency co-treated with the compound deficiency] results in increased expression of MAP4K5 mRNA (PMID 11444866)
- the compound inhibits the reaction [Carbon Tetrachloride affects the expression of ME1 protein] (PMID 15900909)
- [Silybin co-treated with Phosphatidylcholines co-treated with the compound] inhibits the reaction [Dimethylnitrosamine results in increased expression of MMP2 mRNA] (PMID 16169303)
- the compound inhibits the reaction [Nicotine results in increased activity of MPO protein] (PMID 17216608)
- the compound promotes the reaction [Mercuric Chloride results in increased expression of MT1A mRNA] (PMID 21787585)
- [Selenium deficiency co-treated with the compound deficiency] results in increased expression of MT3 mRNA (PMID 11444866)
- [Ascorbic Acid co-treated with the compound] inhibits the reaction [Diethylhexyl Phthalate results in increased expression of NFE2L2 protein] (PMID 29663635, 29940330)
- the compound inhibits the reaction [Doxorubicin results in decreased expression of NFE2L2 protein] (PMID 38997059)
- the compound inhibits the reaction [Doxorubicin results in increased expression of NFKB1 mRNA] (PMID 38997059)
- the compound inhibits the reaction [nitrofen results in decreased expression of NKX2-1 protein] (PMID 16863852)
- [Ascorbic Acid co-treated with the compound co-treated with beta Carotene co-treated with Copper] inhibits the reaction [Streptozocin results in increased expression of NOS2 mRNA] (PMID 18779489)
- the compound inhibits the reaction [Lead results in increased expression of NOS2 protein] (PMID 10523326)
- [the compound co-treated with Ascorbic Acid] inhibits the reaction [Dexamethasone results in decreased expression of NOS3 protein] (PMID 20068362)
- the compound inhibits the reaction [Lead results in increased expression of NOS3 protein] (PMID 10523326)
- the compound inhibits the reaction [[Nicotine co-treated with Ritonavir co-treated with Saquinavir] results in decreased expression of NOTCH4 protein] (PMID 20722969)
- the compound inhibits the reaction [[Nicotine co-treated with Saquinavir] results in decreased expression of NOTCH4 protein] (PMID 20722969)
- [Selenium deficiency co-treated with the compound deficiency] results in decreased expression of NPM1 mRNA (PMID 11444866)
- the compound affects the reaction [Triiodothyronine, Reverse results in increased expression of NPPB mRNA] (PMID 17198541)
- [Ascorbic Acid co-treated with the compound] inhibits the reaction [Diethylhexyl Phthalate results in increased expression of NQO1 protein] (PMID 29663635)
- [Selenium deficiency co-treated with the compound deficiency] results in increased expression of NQO1 mRNA (PMID 11444866)
- [Ascorbic Acid co-treated with the compound] results in increased expression of NR4A2 protein (PMID 18772553)
- [Ascorbic Acid co-treated with the compound] inhibits the reaction [mono-(2-ethylhexyl)phthalate affects the localization of OCLN protein] (PMID 29940330)
- the compound inhibits the reaction [phoxim results in decreased expression of OCLN mRNA] (PMID 30003487)
- the compound inhibits the reaction [ferric nitrilotriacetate results in increased activity of ODC1 protein] (PMID 15949125)
- [Selenium deficiency co-treated with the compound deficiency] results in increased expression of ORM1 mRNA (PMID 11444866)
- [Ascorbic Acid co-treated with the compound] inhibits the reaction [Endosulfan results in increased activity of PLAT protein] (PMID 21804306)
- Ascorbic Acid promotes the reaction [the compound results in increased activity of PLAT protein] (PMID 21804306)
- the compound inhibits the reaction [Propylthiouracil results in decreased activity of PON1 protein] (PMID 15386442)
- the compound inhibits the reaction [Diethylhexyl Phthalate results in increased expression of PPARG mRNA] (PMID 28532275)
- the compound inhibits the reaction [Doxorubicin results in decreased expression of PPARG protein] (PMID 38997059)
- the compound inhibits the reaction [Chlorodiphenyl (54% Chlorine) results in decreased expression of PRL protein] (PMID 16298753)
- [the compound co-treated with Selenium] results in decreased expression of PTGS2 mRNA (PMID 22223226)
- [the compound co-treated with Selenium] results in decreased expression of PTGS2 protein (PMID 22223226)
- the compound inhibits the reaction [decamethrin results in increased expression of PTGS2 mRNA] (PMID 25439240)
- the compound inhibits the reaction [[sodium bisulfite co-treated with sodium sulfite] results in increased expression of PTGS2 protein] (PMID 21873648)
- the compound inhibits the reaction [Vehicle Emissions results in increased expression of PTGS2 mRNA] (PMID 18234736)
- [the compound co-treated with Selenium] results in decreased activity of RELA protein (PMID 22223226)
- the compound inhibits the reaction [Aluminum results in increased expression of S100B protein] (PMID 16545059)
- [Selenium deficiency co-treated with the compound deficiency] results in increased expression of SERPINA3N mRNA (PMID 11444866)
- Ascorbic Acid promotes the reaction [the compound inhibits the reaction [Endosulfan results in increased activity of SERPINE1 protein]] (PMID 21804306)
- the compound inhibits the reaction [Endosulfan results in increased activity of SERPINE1 protein] (PMID 21804306)
- the compound inhibits the reaction [nitrofen results in decreased expression of SFTPB protein] (PMID 16863852)
- the compound inhibits the reaction [Manganese results in increased expression of SLC12A2 protein] (PMID 25817889)
- the compound inhibits the reaction [Manganese results in increased phosphorylation of and results in increased activity of SLC12A2 protein] (PMID 25817889)
- [Ascorbic Acid co-treated with the compound] inhibits the reaction [Diethylhexyl Phthalate affects the localization of SLC2A4 protein] (PMID 21911000)
- the compound affects the reaction [Triiodothyronine, Reverse results in decreased expression of SLC2A4 mRNA] (PMID 17198541)
- [Ascorbic Acid co-treated with the compound] inhibits the reaction [Diethylhexyl Phthalate results in decreased expression of SOD1 protein] (PMID 30320191)
- [Ascorbic Acid co-treated with the compound] inhibits the reaction [Diethylhexyl Phthalate results in increased expression of SOD1 protein] (PMID 29663635)
- [Curcumin co-treated with the compound] inhibits the reaction [Thyroxine results in decreased expression of SOD1 mRNA] (PMID 19914224)
- [Curcumin co-treated with the compound] inhibits the reaction [Thyroxine results in increased activity of SOD1 protein] (PMID 19914224)
- [Curcumin co-treated with the compound] promotes the reaction [Thyroxine results in decreased activity of SOD1 protein] (PMID 19914224)
- the compound inhibits the reaction [Cadmium results in increased activity of SOD1 protein] (PMID 14535831)
- the compound inhibits the reaction [Hexachlorobenzene results in decreased activity of SOD1 protein] (PMID 30064338)
- the compound inhibits the reaction [Thyroxine results in decreased expression of SOD1 mRNA] (PMID 19914224)
- the compound inhibits the reaction [Thyroxine results in decreased expression of SOD1 protein] (PMID 19914224)
- the compound inhibits the reaction [Thyroxine results in increased activity of SOD1 protein] (PMID 19914224)
- the compound inhibits the reaction [Thyroxine results in increased expression of SOD1 protein] (PMID 17447016)
- the compound inhibits the reaction [Triiodothyronine, Reverse results in decreased activity of and results in decreased expression of SOD1 protein] (PMID 17198541)
- the compound inhibits the reaction [Triiodothyronine, Reverse results in decreased expression of SOD1 mRNA] (PMID 17198541)
- the compound promotes the reaction [Thyroxine results in decreased activity of SOD1 protein] (PMID 19914224)
- [Ascorbic Acid co-treated with the compound co-treated with beta Carotene co-treated with Copper] inhibits the reaction [Streptozocin results in decreased expression of SOD2 mRNA] (PMID 18779489)
- [Ascorbic Acid co-treated with the compound co-treated with beta Carotene co-treated with Copper] inhibits the reaction [Streptozocin results in decreased expression of SOD2 protein] (PMID 18779489)
- the compound affects the reaction [Ethanol affects the activity of SOD2 protein] (PMID 10787391)
- [the compound co-treated with Curcumin] inhibits the reaction [Thyroxine results in decreased expression of SOD2 mRNA] (PMID 19914224)
- the compound inhibits the reaction [Thyroxine results in decreased expression of SOD2 mRNA] (PMID 19914224)
- the compound promotes the reaction [Thyroxine results in increased expression of SOD2 protein] (PMID 19914224)
- [Ascorbic Acid co-treated with the compound] inhibits the reaction [Diethylhexyl Phthalate results in increased expression of SQSTM1 protein] (PMID 30320191)
- [Selenium deficiency co-treated with the compound deficiency] results in decreased expression of ST13 mRNA (PMID 11444866)
- the compound inhibits the reaction [acetamiprid results in decreased expression of STAR mRNA] (PMID 28395332)
- the compound inhibits the reaction [acetamiprid results in decreased expression of STAR protein] (PMID 28395332)
- the compound inhibits the reaction [Cadmium results in decreased expression of STAR mRNA] (PMID 15055539)
- [Ascorbic Acid co-treated with the compound] inhibits the reaction [Diethylhexyl Phthalate results in increased expression of TBC1D4 protein] (PMID 21911000)
- [Selenium deficiency co-treated with the compound deficiency] results in decreased expression of TCP1 mRNA (PMID 11444866)
- [Silybin co-treated with Phosphatidylcholines co-treated with the compound] inhibits the reaction [Dimethylnitrosamine results in increased expression of TGFB1 mRNA] (PMID 16169303)
- the compound inhibits the reaction [Cyclosporine results in increased secretion of TGFB1 protein] (PMID 15001429)
- the compound inhibits the reaction [Streptozocin results in increased expression of TGFB1 mRNA] (PMID 15309289)
- [Ascorbic Acid co-treated with the compound] results in increased expression of TH protein (PMID 18772553)
- [Ascorbic Acid co-treated with the compound] inhibits the reaction [Diethylhexyl Phthalate results in decreased expression of THP1 protein] (PMID 30320191)
- [Silybin co-treated with Phosphatidylcholines co-treated with the compound] inhibits the reaction [Dimethylnitrosamine results in increased expression of TIMP1 mRNA] (PMID 16169303)
- [Ascorbic Acid co-treated with the compound] inhibits the reaction [mono-(2-ethylhexyl)phthalate results in decreased expression of TJP1 protein] (PMID 29940330)
- the compound inhibits the reaction [[Nicotine co-treated with Ritonavir co-treated with Saquinavir] results in decreased expression of TJP1 protein] (PMID 20722969)
- the compound inhibits the reaction [[Nicotine co-treated with Saquinavir] results in decreased expression of TJP1 protein] (PMID 20722969)
- [Vanadium co-treated with Selenium co-treated with the compound co-treated with Chromium] inhibits the reaction [Streptozocin results in increased expression of TNF protein] (PMID 15862027)
- the compound inhibits the reaction [Aluminum results in increased expression of TNF protein] (PMID 16545059)
- the compound inhibits the reaction [Doxorubicin results in increased expression of TNF protein] (PMID 38997059)
- the compound inhibits the reaction [Nicotine results in increased expression of TNF protein] (PMID 17216608)
- the compound inhibits the reaction [phoxim results in increased expression of TNF protein] (PMID 30003487)
- the compound inhibits the reaction [Tramadol results in increased expression of TNF protein] (PMID 31618080)
- [the compound co-treated with Selenium] inhibits the reaction [Malathion results in increased expression of TP53 mRNA] (PMID 21628957)
- the compound inhibits the reaction [cypermethrin results in increased expression of TP53 mRNA] (PMID 24759048)
- the compound inhibits the reaction [decamethrin results in increased expression of TP53 mRNA] (PMID 25439240)
- the compound inhibits the reaction [Chlorodiphenyl (54% Chlorine) results in decreased expression of TSHB protein] (PMID 16298753)
- the compound inhibits the reaction [Carbon Tetrachloride results in increased expression of UCP2 mRNA] (PMID 18314881)
- the compound inhibits the reaction [Petroleum results in increased activity of XDH protein] (PMID 25046308)

Effects on cell and tissue processes:
- the compound inhibits the reaction [[[sodium arsenite results in increased abundance of Arsenic] which affects acetylcholine metabolic process] which results in increased abundance of Acetylcholine], in Cerebral Cortex (PMID 29233033)
- the compound inhibits the reaction [[[sodium arsenite results in increased abundance of Arsenic] which affects acetylcholine metabolic process] which results in increased abundance of Acetylcholine], in Cerebellum (PMID 29233033)
- the compound inhibits the reaction [[[sodium arsenite results in increased abundance of Arsenic] which affects acetylcholine metabolic process] which results in increased abundance of Acetylcholine], in Hippocampus (PMID 29233033)
- [Quercetin co-treated with the compound] inhibits the reaction [Cyclosporine results in increased alkaline phosphatase activity], in Serum (PMID 17927767)
- the compound inhibits the reaction [Cyclosporine results in increased alkaline phosphatase activity], in Serum (PMID 17927767)
- the compound inhibits the reaction [Doxorubicin results in decreased alkaline phosphatase activity], in Serum (PMID 32810592)
- [Zinc co-treated with the compound co-treated with Ascorbic Acid] inhibits the reaction [sodium arsenite results in increased alkaline phosphatase activity], in Brain (PMID 23619517)
- the compound inhibits the reaction [cypermethrin results in decreased angiogenesis], in Ovary (PMID 24759048)
- the compound inhibits the reaction [Oxidopamine results in increased apoptotic DNA fragmentation], in PC12 Cells (PMID 9694399)
- the compound affects the reaction [perchlorate results in increased apoptotic process], in Thyroid Gland (PMID 11834455)
- [the compound co-treated with Ascorbic Acid] inhibits the reaction [Adenosine Triphosphate results in increased apoptotic process], in Adrenal Glands, PC12 Cells (PMID 10079838)
- [the compound co-treated with Folic Acid] inhibits the reaction [Hydrogen Peroxide results in increased apoptotic process], in Endometrium, Stromal Cells (PMID 28849685)
- the compound inhibits the reaction [APP protein results in increased apoptotic process], in Adrenal Glands, PC12 Cells (PMID 12117551)
- the compound inhibits the reaction [Cyclophosphamide results in increased apoptotic process], in Liver (PMID 25779342)
- the compound inhibits the reaction [Cytarabine results in increased apoptotic process], in Cerebral Cortex, Cells, Cultured (PMID 11461962)
- the compound inhibits the reaction [Diethylhexyl Phthalate results in increased apoptotic process], in Testis (PMID 28532275)
- the compound inhibits the reaction [Ethanol results in increased apoptotic process], in Cerebellum, Interneurons, Cells, Cultured (PMID 15146544)
- the compound inhibits the reaction [ferric nitrilotriacetate results in increased apoptotic process], in Kidney (PMID 9192818)
- the compound inhibits the reaction [Nicotine results in increased apoptotic process], in Myocytes, Cardiac (PMID 17216608)
- the compound inhibits the reaction [Oxidopamine results in increased apoptotic process], in PC12 Cells (PMID 9694399)
- the compound inhibits the reaction [Potassium deficiency results in increased apoptotic process], in Cerebellar Cortex, Neurons (PMID 11750908)
- the compound results in decreased apoptotic process, in Cerebral Cortex, Neurons (PMID 9840616)
- the compound results in decreased apoptotic process, in CA1 Region, Hippocampal, Neurons (PMID 10334572)
- the compound results in increased apoptotic process, in Gastrointestinal Tract, Gastric Mucosa (PMID 17015179)
- the compound inhibits the reaction [acetamiprid results in decreased ATP biosynthetic process], in Leydig Cells (PMID 28395332)
- the compound inhibits the reaction [Pilocarpine results in increased autophagy], in CA1 Region, Hippocampal, Neurons (PMID 19138675)
- the compound inhibits the reaction [Pilocarpine results in increased autophagy], in Hippocampus (PMID 19272430)
- the compound promotes the reaction [Hydrogen Peroxide results in increased autophagy], in Liver, Hepatocytes, Cell Line, Tumor (PMID 20307493)
- the compound inhibits the reaction [acetamiprid results in decreased cAMP biosynthetic process], in Leydig Cells (PMID 28395332)
- [the compound co-treated with Methomyl] affects carbohydrate metabolic process, in Urine (PMID 28425351)
- [[the compound co-treated with Methomyl] affects carbohydrate metabolic process] which results in decreased abundance of D-altrose, in Plasma (PMID 28425351)
- [[the compound co-treated with Methomyl] affects carbohydrate metabolic process] which results in decreased abundance of glucopyranuronic acid, in Plasma (PMID 28425351)
- [[the compound co-treated with Methomyl] affects carbohydrate metabolic process] which results in increased abundance of arabitol, in Urine (PMID 28425351)
- [the compound co-treated with Folic Acid] inhibits the reaction [Hydrogen Peroxide results in decreased cell adhesion], in Endometrium, Stromal Cells (PMID 28849685)
- the compound inhibits the reaction [7-ketocholesterol results in increased cell death], in Retinal Neurons (PMID 9472477)
- the compound inhibits the reaction [allyl alcohol results in increased cell death], in Hepatocytes (PMID 2598304)
- the compound inhibits the reaction [APP results in increased cell death], in Adrenal Medulla, PC12 Cells (PMID 1497677)
- the compound inhibits the reaction [Bromisovalum results in increased cell death], in Hepatocytes (PMID 2598304)
- the compound inhibits the reaction [cholest-5-en-3 beta,7 alpha-diol results in increased cell death], in Retinal Neurons (PMID 9472477)
- the compound inhibits the reaction [diethyl maleate results in increased cell death], in Hepatocytes (PMID 2598304)
- the compound inhibits the reaction [tremortin results in increased cell death], in Cerebellum, Neurons, Cells, Cultured (PMID 23313729)
- the compound promotes the reaction [Amlodipine results in decreased cell death], in Brain, Neurons, Cells, Cultured (PMID 15127885)
- the compound promotes the reaction [Carvedilol results in decreased cell death], in Brain, Neurons, Cells, Cultured (PMID 15127885)
- the compound results in decreased cell death, in Brain, Neurons, Cells, Cultured (PMID 15127885)
- the compound results in decreased cell death, in Dentate Gyrus, Neurons (PMID 15044846)
- the compound results in decreased cell death, in Kidney (PMID 18799548)
- [the compound results in increased activity of Calcium] affects the reaction [Calcium inhibits the reaction [allyl alcohol results in increased cell death]], in Hepatocytes, Cells, Cultured (PMID 8448811)
- [the compound results in increased activity of Calcium] affects the reaction [Calcium inhibits the reaction [Ethacrynic Acid results in increased cell death]], in Hepatocytes, Cells, Cultured (PMID 8448811)
- the compound affects cell differentiation, in Epididymis (PMID 9639044)
- [Ascorbic Acid co-treated with the compound] inhibits the reaction [mono-(2-ethylhexyl)phthalate results in decreased cell growth], in Leydig Cells (PMID 29663635)
- the compound inhibits the reaction [Cyclosporine results in increased cell population proliferation], in Pancreas, Myofibroblasts (PMID 15001429)
- the compound inhibits the reaction [ferric nitrilotriacetate results in increased cell population proliferation], in Liver (PMID 15949125)
- the compound inhibits the reaction [profenofos results in decreased cell population proliferation], in PC12 Cells (PMID 23495063)
- the compound results in decreased cell population proliferation, in Gastrointestinal Tract, Gastric Mucosa (PMID 17015179)
- [Ethanol results in decreased cell redox homeostasis] which results in decreased abundance of the compound, in Liver (PMID 32151596)
- p-coumaric acid inhibits the reaction [[Ethanol results in decreased cell redox homeostasis] which results in decreased abundance of the compound], in Liver (PMID 32151596)
- [the compound co-treated with Folic Acid] inhibits the reaction [Hydrogen Peroxide results in decreased cell redox homeostasis], in Endometrium, Stromal Cells (PMID 28849685)
- the compound inhibits the reaction [Hexachlorobenzene affects cell redox homeostasis], in Liver (PMID 30064338)
- the compound inhibits the reaction [decamethrin results in increased cellular response to DNA damage stimulus], in Brain (PMID 25439240)
- the compound inhibits the reaction [phoxim results in decreased cholesterol homeostasis], in Serum (PMID 30090575)
- the compound inhibits the reaction [[phoxim results in decreased cholesterol homeostasis] which results in decreased abundance of Cholesterol, HDL], in Serum (PMID 30090575)
- the compound inhibits the reaction [[phoxim results in decreased cholesterol homeostasis] which results in increased abundance of Cholesterol], in Serum (PMID 30090575)
- [the compound co-treated with Ascorbic Acid co-treated with Quercetin] inhibits the reaction [Cadmium Chloride affects creatinine metabolic process], in Serum (PMID 21284339)
- [the compound co-treated with Ascorbic Acid co-treated with Quercetin] inhibits the reaction [Cadmium Chloride affects creatinine metabolic process], in Urine (PMID 21284339)
- the compound inhibits the reaction [Cadmium results in increased cysteine-type peptidase activity], in Testis (PMID 31620823)
- [Isoproterenol results in increased detection of oxidative stress] which results in decreased abundance of the compound, in Plasma (PMID 38439645)
- p-coumaric acid inhibits the reaction [[Isoproterenol results in increased detection of oxidative stress] which results in decreased abundance of the compound], in Plasma (PMID 38439645)
- the compound inhibits the reaction [Atrazine results in increased detection of oxidative stress], in Erythrocytes (PMID 20136348)
- the compound inhibits the reaction [Carbofuran results in increased detection of oxidative stress], in Brain (PMID 24865641)
- the compound inhibits the reaction [[Diethylhexyl Phthalate results in increased detection of oxidative stress] which results in increased abundance of Malondialdehyde], in Kidney, Mitochondria (PMID 35510228)

Compound: Vitamin E (MeSH D014810)
